RAPGEF4
Organism: Homo sapiens
Identifier: Q8WZA2
Protein name: Rap guanine nucleotide exchange factor 4

Regulation collected from pathway and interaction resources:
- Signalling regulators without a cited paper, each activates RAPGEF4: CAMP [Cui2007, Wang]; GNAI1, GNAI2, GNAI3 [Wang]
- FOXP3 (Forkhead box protein P3) regulates transcription of RAPGEF4 [HTRIdb; PMID 20554955]
- Small molecules without a cited paper, each acts on RAPGEF4: 42890 [CancerDrugsDB]
- Binding partners, no direction known: ATXN1 [HPRD, SPIKE; PMID 16713569]; RIMS2 [BioGRID, HPRD, SPIKE; PMID 11598134, 14660679, 16713569]; RRAS2 [HPRD, SPIKE; PMID 12384139, 16713569]

Intercellular roles and location: intracellular, receptor, transmembrane
SIGNOR pathways: GLP-1 and GIP receptor signaling in PDAC
NetPath pathways: B cell receptor (BCR)